HADHA (Homo sapiens): relations recorded in Comparative Toxicogenomics Database
This database curates links between chemicals and genes. Its gene-to-gene pairs are inferred by rule, often only because both genes are linked to the same chemical, so the cited papers may not show a direct effect.

HADHA has its expression controlled by PPARA [PMID 16197558]; PPARD [PMID 16197558]; PPARG [PMID 16197558].
HADHA has its state changed by OGA.
HADHA is affected by 1,4-benzoquinone [PMID 32478940]; 1-chloro-2,4-dinitrobenzene; 2,2',4,4'-Tetrabromodiphenyl ether [PMID 31675489]; 2,4,6-tribromophenol [PMID 31675489]; 2,4-dibromophenyl 2,4,6-tribromophenyl ether [PMID 31675489]; 2-amino-14,16-dimethyloctadecan-3-ol [PMID 32044396]; 4,4'-sulfonyldiphenol [PMID 34186270]; Bisphenol B [PMID 34186270]; CD437 [PMID 12958071]; Carnitine [PMID 32478940]; Clofop [PMID 16197558]; FR900359 [PMID 37730182]; GW 4064 [PMID 30611723]; GW 501516 [PMID 16197558]; GW 7647 [PMID 30611723]; N(alpha)-methyl-L-tryptophan [PMID 31054353]; Selenium [PMID 19244175]; Vitamin E [PMID 19244175]; acrolein [PMID 32699268]; aflatoxin B1 [PMID 27153756]; alpha-pinene [PMID 32699268]; atrazine [PMID 22378314]; bathocuproine disulfonic acid [PMID 15477007]; benzo[a]pyrene [PMID 33278487]; bisphenol A [PMID 31675489, 34186270, 37567409].
HADHA is affected by bisphenol F [PMID 34186270]; bortezomib [PMID 20977926]; caffeine [PMID 35688186]; ciglitazone [PMID 16197558]; cyclosporin A [PMID 19770486, 20106945, 23830897]; decabromodiphenyl ether [PMID 31675489]; diethylstilbestrol [PMID 36621641]; disodium selenite [PMID 18175754]; enzyme inhibitor [PMID 23301498]; farnesol [PMID 30611723]; fenofibrate [PMID 16707586, 17118139, 25572481]; ionomycin [PMID 15477007]; ivermectin [PMID 32959892]; ketoconazole [PMID 36621641]; lead(0) [PMID 19921347]; methotrexate [PMID 17400583]; oleic acid [PMID 30611723]; ozone [PMID 32699268, 35430440]; perflubutane [PMID 23567314]; perfluorobutanesulfonic acid [PMID 33772556]; perfluorodecanoic acid [PMID 23567314]; perfluorododecanoic acid [PMID 22071372, 23567314]; perfluoroheptanoic acid [PMID 23567314]; perfluorohexanesulfonic acid [PMID 23567314]; perfluorohexanoic acid [PMID 23567314].
HADHA is affected by perfluorononanoic acid [PMID 22071372, 23567314]; perfluorooctane-1-sulfonic acid [PMID 18692542, 19162173, 19429403, 20936131, 23567314, 33772556 and 1 more]; perfluorooctanoic acid [PMID 16221955, 17681415, 18467677, 19162173, 20936131, 23567314 and 4 more]; perfluoroundecanoic acid [PMID 23567314]; phorbol 13-acetate 12-myristate [PMID 15477007]; pyrrolidine dithiocarbamate [PMID 15477007]; ribonucleotide; sarin [PMID 19522546]; silver molecular entity [PMID 29703973]; testosterone enanthate [PMID 17440010]; thimerosal [PMID 27188386]; valproic acid [PMID 25979313, 29154799]; volatile organic compound [PMID 32699268].